Organotin Compounds
Homo sapiens, Comparative Toxicogenomics Database, MeSH D009947

Organotin Compounds results in decreased expression of protein:
- ABCB1B, AKT1S1, AR, BCL2, CCNA2, CCNB1, CCND1, CCNE2, CDH2, CDK1, CDK2, PIK3CA, PIK3R1, VIM (PMID 32525019)

Organotin Compounds results in increased expression of protein:
- BAX, CDH1, CDKN1A, CDKN1B, FOXO3 (PMID 32525019)

Organotin Compounds results in increased expression of protein modified form:
- CASP3, CASP8, CASP9, PARP1 (PMID 32525019)

Effects on cell and tissue processes:
- Organotin Compounds results in decreased activation of protein kinase B activity, in Prostate, Cell Line, Tumor (PMID 32525019)
- Organotin Compounds results in increased negative regulation of cell migration, in Prostate, Cell Line, Tumor (PMID 32525019)
- Organotin Compounds results in increased negative regulation of cell population proliferation, in Prostate, Cell Line, Tumor (PMID 32525019)
- Organotin Compounds results in increased negative regulation of cell population proliferation, in Skin, Cell Line, Tumor (PMID 32525019)
- Organotin Compounds results in increased negative regulation of mitotic cell cycle, in Prostate, Cell Line, Tumor (PMID 32525019)
- Organotin Compounds results in increased positive regulation of apoptotic process, in Prostate, Cell Line, Tumor (PMID 32525019)
- Organotin Compounds results in increased response to antineoplastic agent, in Prostate, Cell Line, Tumor (PMID 32525019)
- [Organotin Compounds results in increased response to antineoplastic agent] which results in increased susceptibility to cabazitaxel, in Prostate, Cell Line, Tumor (PMID 32525019)
